MNXR197968: reaction in the MetaNetX namespace

Reaction: rifamycin B (MNXM1363968) = rifamycin SV (MNXM1363979)
Not balanced or not checked.
Compounds:
- rifamycin B (MNXM1363968; chebi:58306), C39H47NO14, charge -2, SMILES CO[C@H]1/C=C/O[C@@]2(C)OC3=C(C)C([O-])=C4C(O)=C(C=C(OCC(=O)[O-])C4=C3C2=O)NC(=O)/C(C)=C\C=C\[C@H](C)[C@H](O)[C@@H](C)[C@@H](O)[C@@H](C)[C@H](OC(C)=O)[C@@H]1C
- rifamycin SV (MNXM1363979; chebi:84571), C37H46NO12, charge -1, SMILES CO[C@H]1/C=C/O[C@@]2(C)OC3=C(C2=O)C2=C(C([O-])=C3C)C(O)=C(C=C2O)NC(=O)/C(C)=C\C=C\[C@H](C)[C@H](O)[C@@H](C)[C@@H](O)[C@@H](C)[C@H](OC(C)=O)[C@@H]1C

The same reaction in each source database:
- KEGG R06600: Rifamycin <=> Rifamycin B
